Organism: Homo sapiens
Source: miRTarBase
Content: experimentally tested microRNA to target interactions; genes are those of the organism named

Repressed targets with strong evidence (2):
- FGF2 (fibroblast growth factor 2): Luciferase reporter assay, qRT-PCR, Western blotting (site UGAAAAACAUGCAAAGAAGAGGA); PMID 32977766
- IL1B (interleukin 1 beta): Luciferase reporter assay; PMID 27542871

Weak evidence from CLASH, PMID 23622248 (400):
AACS AAMP ABR ACAA1 ACLY ACTG1 ADAMTS1 ADCY9 AGGF1 AGO1 AGPAT4 AIFM1 AKAP12 AKT2 AMMECR1L ANK2 ANKRD52 ANP32B ANP32E ANXA6 AP1M1 AP2A2 AP2B1 APPL1 ARFGEF1
ARFIP1 ARGLU1 ARHGDIA ARHGEF2 ARID1A ARL2 ARL6IP1 ARNT ASH1L ASH2L ATG4A ATP5F1A ATP5ME ATP6V1B2 ATXN1 AUP1 BAP1 BASP1 BAZ2A BCDIN3D BCLAF1 BEX3 BNIP2 BPTF BRD4
BRD7 BRF1 BRPF3 C1orf115 CADM1 CANX CAPN7 CATSPERG CBX1 CCAR2 CCDC117 CCDC137 CCDC43 CCND2 CCT7 CD99 CDC123 CDC25A CDC42EP1 CDK11A CEP152 CFL1 CHD4 CHD7 CKAP4
CLEC5A CLN3 CLSTN3 CMYA5 CNBP COL18A1 COL6A1 COPB2 CRAMP1 CTDSPL2 CTIF CUL4B CUX1 CWC22 DBN1 DCAF8 DCTN3 DDX21 DDX31 DDX6 DENR DHX57 DLC1 DNAJC7 DNMT1
DOCK5 ECI2 ECM2 EEF2K EIF1AD EIF3B EIF3C EIF4A3 EIF4EBP2 ELAC2 EMILIN3 EML4 EML5 ENSA EPB41 EPB41L3 ERBIN ERO1B EWSR1 EXOC4 EXOC5 EXPH5 F2R FAABTP FAM216A
FASN FBH1 FBRS FIP1L1 FKBP4 FLAD1 FNDC3A FRAT1 GAPDH GEMIN5 GIGYF1 GLUL GLYR1 GMEB2 GNAI2 GNL2 GOLM1 GPD2 GSG1 GSK3B GTF3C5 H1-4 H2BC21 HADHA HDDC2
HDLBP HELLS HERC2 HGS HIPK1 HIRA HIRIP3 HMCES HMGA1 HMGB1 HNRNPA2B1 HNRNPH1 HNRNPK HNRNPL HSD17B10 HSP90AB1 HSPA1B HSPA2 HTATSF1 HUWE1 IFT54 IGF2BP1 IGHMBP2 IP6K1 IPO4
IPO5 ISG20L2 ITM2C ITPR2 ITPR3 JPT2 KANSL3 KAT6A KBTBD7 KDELR1 KDM3B KHDRBS1 KHNYN KIAA0586 KIF1C KIFC1 KLHDC3 KLRG1 KPNA6 KPNB1 LARP1 LBX2 LCOR LETM1 LGTN
LIMA1 LIMCH1 LMNB2 LRPPRC LRRFIP1 LTN1 LY6E MAGED2 MAZ MBD3 MDC1 MFHAS1 MKI67 MLLT6 MOGS MPI MSH6 MT-ND6 MVB12B MYH14 MYH9 NACA NAP1L1 NCK2 NELFCD
NHERF1 NHSL1 NOAZFP NOMO3 NRAS NSF NUCKS1 NUCLEOLIN NUDT5 NUP50 NUS1 OLA1 OVCH2 P3H4 P4HA1 PABIR2 PANK2 PARP4 PBRM1 PBX1 PCMT1 PDAP1 PDE12 PDHA1 PDIA4
PEA15 PHACTR4 PI4KB PIGS PIP4K2C PKM PLEKHB2 PNN POM121 PPM1G PRDM1 PRKAG1 PRMT1 PROCR PRPF38B PRRC2A PRRC2B PRRC2C PSMC4 PSMD10 PSMD11 PTPRK RAB10 RAB21 RAB5B
RARS1 RASL10B RBM8A RHOT1 RLF RNF10 RNF181 RPL13A RPL19 RPL22 RPL36A RPL7L1 RPS6KB1 RRM1 SBF1 SCAF8 SCARB1 SCRIB SDHC SEPTIN2 SET SETD5 SF3B2 SH2B1 SH2B3
SHCBP1 SLC20A2 SLC38A1 SLC48A1 SLC5A3 SLC6A8 SMARCA5 SND1 SNRNP200 SNRPC SNRPF SPAG5 SPAG9 SPEN SRCAP SRP9 SRSF4 SSH1 STIM2 STK24 STK33 SUMO1 SUPT16H SYAP1 SYNCRIP
SYNPR TAF15 TAF5L TARS1 TBC1D9B TCAF1 TCERG1 TFG THOC2 THRAP3 TIMELESS TIMM10B TMEM120B TMEM94 TNFRSF13B TP53BP2 TPRKB TRAK2 TRAPPC11 TRIM25 TRIM28 TSC22D3 TSFM TSPYL1 TTC3
TTL TTLL4 TUBA1A TUBA1B TUBA1C TXLNA UBE2D3 UBE2O UBR4 UBXN7 UQCRC1 URGCP USP7 UTP18 VAPB VAV2 VCPIP1 VIRMA VOPP1 VPS53 VPS54 WASF2 WDR1 WDR33 WDR4
WDR43 WDR62 WNK1 XPO4 XRCC6 YARS1 YDJC YWHAB YWHAE YWHAZ ZBTB10 ZBTB18 ZBTB38 ZC3H7B ZDHHC7 ZHX3 ZMIZ2 ZNF134 ZNF473 ZNF593 ZNF629 ZNF687 ZNF696 ZNF792 ZRANB2

Weak evidence from HITS-CLIP, PMID 19536157 (41):
B4GALNT3, RPS9, PIGG, GADD45GIP1, PINX1, DCLK3, VAMP1, ENPP5, SLC16A5, RNF217, BTN3A2, GRAMD1B, MUC17, GNG2, FLYWCH2, CLTC, ANK1, TP53INP2, ZNF619, VPREB1, PIGR, ALDH5A1, SURF6, SEC14L6, DKK3,
C22orf46P, CEP43, ATP6V1C1, ZG16, BCL2L13, RAPGEF6, MED8, VMA12, TLCD2, COL5A3, TARDBP, NECAB3, SMAD5, TYRO3, GRM8, MEF2D

Weak evidence from HITS-CLIP, PMID 21572407 (1):
CALHM5

Weak evidence from HITS-CLIP, PMID 23313552 (3):
- PLEKHS1 (pleckstrin homology domain containing S1)
- MBNL1 (muscleblind like splicing regulator 1)
- EMC8 (ER membrane protein complex subunit 8)

Weak evidence from HITS-CLIP, PMID 23706177 (1):
POU3F3

Weak evidence from HITS-CLIP, PMID 23824327 (136):
A1CF AMZ1 ANKFY1 ANTXR1 APOL6 ARL3 ARRDC3 ATP2B3 ATP6AP1L BCL2L2-PABPN1 BCL9L BNIP3L C4orf36 CASTOR2 CBX6 CCDC134 CCDC174 CCDC90B CISD3 CLMP CNNM4 COL19A1 CSNK1G2 CYLD CYP27C1
DIP2C DIS3L DSTYK DZIP1L E2F2 EIF2B2 ENAH ESS2 FAAP24 FAM167B FANCA FAXC FBXO42 FGF9 FRMPD4 GATD3 GCNT1 GJD3 GOLGA3 GOLIM4 GPHA2 GPR55 HHIPL1 HMGCS1 HNRNPC
IDE IGLON5 IKZF2 IL2RA KRT74 LENG9 LGALS8 LPXN LYRM2 MACF1 MGAT5 MLXIPL MRM3 MRPS15 MTARC2 MTG1 MYOCD NEK9 NIPA1 NODAL NUCB1 OR6A2 PABPN1 PAGR1 PALM2AKAP2
PAQR8 PFKM PIK3C2B PIP4K2B POLG POLR3G PRKCB PRXL2A PTGFRN PYCARD RAPGEF1 RBM47 RBMS3 RCAN1 REEP2 RGS6 RUNX1T1 RUSC2 RWDD1 SACK1F SEL1L3 SEMA3E SHISA9 SHOX2 SLAMF1
SLC22A6 SLC25A25 SLC35B1 SLC38A5 SLC43A2 SPANXN1 SPANXN5 SPN SRCIN1 STAT3 STON2 STXBP2 SYNGR1 TBC1D16 THEM4 TIPE2 TMEM109 TMEM151B TMEM156 TMX4 TNRC6C TRIB1 TRIM35 TRIM39 TRPC3
TULP4 VASH1 VTA1 WDR26 WEE1 WT1 ZFP30 ZMYM6 ZNF48 ZNF638 ZNF99

Weak evidence from HITS-CLIP, PMID 27418678 (1):
RGS16

Weak evidence from PAR-CLIP, PMID 20371350 (3):
RFWD3, SIVA1, ZBTB7A

Weak evidence from PAR-CLIP, PMID 21572407 (1):
- VPS4B (vacuolar protein sorting 4 homolog B)

Weak evidence from PAR-CLIP, PMID 22012620 (4):
KCTD15 SCML2 SPIC TGOLN2

Weak evidence from PAR-CLIP, PMID 22100165 (1):
- RNF20 (ring finger protein 20)

Weak evidence from PAR-CLIP, PMID 22291592 (3):
CLCN6, MORC2, SLC23A1

Weak evidence from PAR-CLIP, PMID 23592263 (1):
ADM

Weak evidence from PAR-CLIP, PMID 24398324 (1):
- SLC5A6 (solute carrier family 5 member 6)

Weak evidence from PAR-CLIP, PMID 26701625 (3):
- CHCHD10 (coiled-coil-helix-coiled-coil-helix domain containing 10)
- MYO18A (myosin XVIIIA)
- ALDOA (aldolase, fructose-bisphosphate A)

Weak evidence from PAR-CLIP, PMID 27292025 (6):
PLA2G12A ANGEL2 PPP1R11 LINC03040 SPATA2 S1PR1

microRNA: hsa-miR-877-3p
